# enolase-phosphatase E1
KEGG ortholog K09880
Symbol: mtnC, ENOPH1
EC: 3.1.3.77

[Reactions catalysed]
2,3-Diketo-5-methylthiopentyl-1-phosphate + H2O <=> 1,2-Dihydroxy-5-(methylthio)pent-1-en-3-one + Orthophosphate (R07395)

[Pathways]
Cysteine and methionine metabolism (map00270)
Metabolic pathways (map01100)

[Modules]
Methionine salvage pathway (M00034)

[Functional classification]
Enzymes > 3. Hydrolases > 3.1  Acting on ester bonds > 3.1.3  Phosphoric-monoester hydrolases > 3.1.3.77  acireductone synthase

[Genes in model organisms]
Homo sapiens (human): ENOPH1
Mus musculus (house mouse): Enoph1
Drosophila melanogaster (fruit fly): Enoph
Caenorhabditis elegans (nematode): F58H1.3
Saccharomyces cerevisiae (budding yeast): UTR4
Rattus norvegicus (rat): Enoph1
Danio rerio (zebrafish): enoph1
Schizosaccharomyces pombe (fission yeast): utr4
Oryza sativa japonica (Japanese rice): 4326460
Pseudomonas aeruginosa PAO1: masA

[Cross-references]
COG: COG1011
GO: 0043874

[References]
Ashida H et al. Enzymatic characterization of 5-methylthioribulose-1-phosphate dehydratase of the methionine salvage pathway in Bacillus subtilis. Biosci Biotechnol Biochem 72:959-67 (2008) doi:10.1271/bbb.70651
Pirkov I et al. A complete inventory of all enzymes in the eukaryotic methionine salvage pathway. FEBS J 275:4111-20 (2008) doi:10.1111/j.1742-4658.2008.06552.x
